MNXR123930: protein-N(pi)-phosphohistidine--N-acetyl-D-glucosamine phosphotransferase

Reaction: N-acetyl-D-glucosamine (MNXM1105935) [side 1] + an [HPr protein]-Npi-phospho-L-histidine (MNXM162243) [side 2] = N-acetyl-beta-D-glucosamine 6-phosphate (MNXM1364174) [side 2] + an [HPr]-L-histidine (MNXM162244) [side 2]
Mass and charge balanced. Transport between compartments.
Compounds:
- N-acetyl-D-glucosamine (MNXM1105935; chebi:506227), C8H15NO6, charge 0, SMILES CC(=O)N[C@H]1C(O)O[C@H](CO)[C@@H](O)[C@@H]1O
- an [HPr protein]-Npi-phospho-L-histidine (MNXM162243; metacycM:Hpr-pi-phospho-L-histidines), C6H6N3O4P*2, charge -2, SMILES [*]N[C@@H](CC1=CN=CN1P(=O)([O-])[O-])C([*])=O
- N-acetyl-beta-D-glucosamine 6-phosphate (MNXM1364174; chebi:58826), C8H14NO9P, charge -2, SMILES CC(=O)N[C@@H]1[C@@H](O)[C@H](O)[C@@H](COP(=O)([O-])[O-])O[C@H]1O
- an [HPr]-L-histidine (MNXM162244; metacycM:Hpr-Histidine), C6H7N3O*2, charge 0, SMILES [*]N[C@@H](CC1=CNC=N1)C([*])=O
EC numbers: 2.7.1.193 (protein-N(pi)-phosphohistidine--N-acetyl-D-glucosamine phosphotransferase)

The same reaction in each source database:
- MetaCyc TRANS-RXN-167: an [HPr protein]-Npi-phospho-L-histidine [inside] + N-acetyl-D-glucosamine [outside] => an [HPr]-L-histidine [inside] + N-acetyl-D-glucosamine 6-phosphate [inside]
